Curated chemical-gene interactions, Comparative Toxicogenomics Database (part 5 of 6)
Organism: Mus musculus

- [the compound co-treated with RAF protein] results in decreased expression of MIR15B mRNA (PMID 38245882)
- [the compound co-treated with RAF protein] results in decreased expression of MIR181A-1 mRNA (PMID 38245882)
- [the compound co-treated with RAF protein] results in increased expression of MIR191 mRNA (PMID 38245882)
- [the compound co-treated with RAF protein] affects the expression of MIR193A mRNA (PMID 38245882)
- [the compound co-treated with RAF protein] results in increased expression of MIR200C mRNA (PMID 38245882)
- [the compound co-treated with RAF protein] results in increased expression of MIR211 mRNA (PMID 38245882)
- [the compound co-treated with RAF protein] results in decreased expression of MIR215 mRNA (PMID 38245882)
- [the compound co-treated with RAF protein] results in increased expression of MIR22 mRNA (PMID 38245882)
- [the compound co-treated with RAF protein] results in increased expression of MIR30A mRNA (PMID 38245882)
- [the compound co-treated with RAF protein] affects the expression of MIR30C-2 mRNA (PMID 38245882)
- [the compound co-treated with RAF protein] results in increased expression of MIR31 mRNA (PMID 38245882)
- [the compound co-treated with RAF protein] results in decreased expression of MIR328 mRNA (PMID 38245882)
- [the compound co-treated with RAF protein] results in decreased expression of MIR339 mRNA (PMID 38245882)
- [the compound co-treated with RAF protein] results in increased expression of MIR34A mRNA (PMID 38245882)
- [the compound co-treated with RAF protein] results in increased expression of MIR34C mRNA (PMID 38245882)
- [the compound co-treated with RAF protein] results in increased expression of MIR361 mRNA (PMID 38245882)
- [the compound co-treated with RAF protein] results in increased expression of MIR378A mRNA (PMID 38245882)
- [the compound co-treated with RAF protein] results in increased expression of MIR433 mRNA (PMID 38245882)
- [the compound co-treated with RAF protein] results in decreased expression of MIR494 mRNA (PMID 38245882)
- [the compound co-treated with RAF protein] results in decreased expression of MIR711 mRNA (PMID 38245882)
- [the compound co-treated with RAF protein] results in increased expression of MIR93 mRNA (PMID 38245882)
- [the compound co-treated with RAF protein] results in increased expression of MIR99B mRNA (PMID 38245882)
- NFE2L2 protein promotes the reaction [the compound affects the expression of MKI67 mRNA] (PMID 20133372)
- NFE2L2 protein affects the reaction [the compound affects the expression of MMP12 mRNA] (PMID 20133372)
- the compound results in increased expression of and results in increased activity of MMP14 protein (PMID 19661247)
- NFE2L2 protein affects the reaction [the compound affects the expression of MMP8 mRNA] (PMID 20133372)
- solithromycin inhibits the reaction [the compound results in increased expression of MMP9 protein] (PMID 23359665)
- [the compound co-treated with RAF protein] results in decreased expression of MMP9 mRNA (PMID 38245882)
- the compound results in increased expression of and results in increased secretion of MMP9 protein (PMID 26609137)
- [the compound co-treated with RAF protein] results in decreased expression of MMRN2 mRNA (PMID 38245882)
- 4-aminobenzhydrazide inhibits the reaction [the compound results in increased activity of MPO protein] (PMID 32726580)
- tempol inhibits the reaction [the compound results in increased expression of and results in increased activity of MPO protein] (PMID 32726580)
- the compound results in increased expression of and results in increased activity of MPO protein (PMID 32726580)
- the compound results in increased expression of and results in increased secretion of MPO protein (PMID 26609137)
- NFE2L2 protein promotes the reaction [the compound affects the expression of MS4A6D mRNA] (PMID 20133372)
- [the compound co-treated with RAF protein] results in increased expression of MS4A6D mRNA (PMID 38245882)
- NFE2L2 protein promotes the reaction [the compound affects the expression of MSR1 mRNA] (PMID 20133372)
- NFE2L2 protein inhibits the reaction [the compound affects the expression of MT1 mRNA] (PMID 20133372)
- NFE2L2 protein inhibits the reaction [the compound affects the expression of MT2 mRNA] (PMID 20133372)
- [the compound co-treated with RAF protein] results in increased expression of MYH7 mRNA (PMID 38245882)
- NFE2L2 protein promotes the reaction [the compound affects the expression of MYO5A mRNA] (PMID 20133372)
- NFE2L2 protein promotes the reaction [the compound affects the expression of NCAPG2 mRNA] (PMID 20133372)
- Emodin promotes the reaction [the compound results in increased expression of and results in increased activity of NFE2L2 protein] (PMID 26139382)
- Emodin promotes the reaction [the compound results in increased expression of NFE2L2 mRNA] (PMID 26139382)
- NFE2L2 protein affects the reaction [the compound affects the expression of NUSAP1 mRNA] (PMID 20133372)
- NFE2L2 protein affects the reaction [the compound affects the expression of SCGB3A1 mRNA] (PMID 20133372)
- NFE2L2 protein affects the reaction [the compound affects the expression of SLPI mRNA] (PMID 20133372)
- NFE2L2 protein affects the reaction [the compound affects the expression of SOCS3 mRNA] (PMID 20133372)
- NFE2L2 protein affects the reaction [the compound affects the expression of TIMP1 mRNA] (PMID 20133372)
- NFE2L2 protein affects the reaction [the compound affects the expression of TPX2 mRNA] (PMID 20133372)
- NFE2L2 protein inhibits the reaction [the compound affects the expression of PGF mRNA] (PMID 20133372)
- NFE2L2 protein inhibits the reaction [the compound affects the expression of RAB27A mRNA] (PMID 20133372)
- NFE2L2 protein inhibits the reaction [the compound affects the expression of RAMP3 mRNA] (PMID 20133372)
- NFE2L2 protein inhibits the reaction [the compound affects the expression of SERPINA3M mRNA] (PMID 20133372)
- NFE2L2 protein inhibits the reaction [the compound affects the expression of SIRPB1 mRNA] (PMID 20133372)
- NFE2L2 protein inhibits the reaction [the compound affects the expression of SLC13A2 mRNA] (PMID 20133372)
- NFE2L2 protein inhibits the reaction [the compound affects the expression of STK25 mRNA] (PMID 20133372)
- NFE2L2 protein inhibits the reaction [the compound affects the expression of TSPAN11 mRNA] (PMID 20133372)
- NFE2L2 protein inhibits the reaction [the compound affects the expression of UTS2R mRNA] (PMID 20133372)
- NFE2L2 protein inhibits the reaction [the compound results in increased abundance of 4-hydroxy-2-nonenal] (PMID 24633890)
- NFE2L2 protein inhibits the reaction [the compound results in increased abundance of Malondialdehyde] (PMID 24633890)
- NFE2L2 protein promotes the reaction [the compound affects the expression of NQO1 mRNA] (PMID 20133372)
- NFE2L2 protein promotes the reaction [the compound affects the expression of ORM2 mRNA] (PMID 20133372)
- NFE2L2 protein promotes the reaction [the compound affects the expression of RACGAP1 mRNA] (PMID 20133372)
- NFE2L2 protein promotes the reaction [the compound affects the expression of SAA3 mRNA] (PMID 20133372)
- NFE2L2 protein promotes the reaction [the compound affects the expression of SLC7A11 mRNA] (PMID 20133372)
- NFE2L2 protein promotes the reaction [the compound affects the expression of SRXN1 mRNA] (PMID 20133372)
- NFE2L2 protein promotes the reaction [the compound affects the expression of TXNRD1 mRNA] (PMID 20133372)
- NFE2L2 protein results in decreased susceptibility to the compound (PMID 20133372)
- the compound results in increased expression of and results in increased activity of NFE2L2 protein (PMID 26139382)
- [the compound co-treated with RAF protein] results in decreased expression of NFIL3 mRNA (PMID 38245882)
- angiotensin I (1-7) inhibits the reaction [the compound results in increased phosphorylation of NFKBIA protein] (PMID 28960804)
- NLRP10 gene mutant form inhibits the reaction [the compound results in decreased expression of NFKBIA protein] (PMID 29501574)
- [the compound co-treated with RAF protein] results in increased expression of NIPAL1 mRNA (PMID 38245882)
- NLRP10 gene mutant form inhibits the reaction [the compound results in increased chemical synthesis of Hydrogen Peroxide] (PMID 29501574)
- NLRP10 gene mutant form inhibits the reaction [the compound results in increased expression of STAT3 protein] (PMID 29501574)
- Acetylcysteine inhibits the reaction [the compound analog results in increased expression of NLRP3 protein] (PMID 28814068)
- andrographolide inhibits the reaction [[the compound results in increased abundance of Particulate Matter] which results in increased expression of NLRP3 protein] (PMID 37987454)
- [the compound results in increased abundance of Particulate Matter] which results in increased expression of NLRP3 protein (PMID 37987454)
- the compound promotes the reaction [Palmitates promotes the reaction [Lipopolysaccharides results in increased expression of NOS2 mRNA]] (PMID 29864471)
- the compound promotes the reaction [Palmitates results in increased expression of NOS2 mRNA] (PMID 29864471)
- [the compound co-treated with RAF protein] results in decreased expression of NPAS2 mRNA (PMID 38245882)
- [the compound co-treated with RAF protein] results in decreased expression of NPNT mRNA (PMID 38245882)
- [the compound co-treated with RAF protein] results in decreased expression of NPR1 mRNA (PMID 38245882)
- Acetaminophen promotes the reaction [the compound results in increased expression of NQO1 mRNA] (PMID 26452297)
- SIRT1 protein inhibits the reaction [the compound results in decreased expression of NQO1 mRNA] (PMID 24633890)
- SRT1720 inhibits the reaction [the compound results in decreased expression of NQO1 mRNA] (PMID 24633890)
- [the compound co-treated with 3-(pyridin-3-ylsulfonyl)-5-(trifluoromethyl)-2H-chromen-2-one] results in increased expression of NQO1 mRNA (PMID 28790194)
- [the compound co-treated with RAF protein] results in increased expression of NQO1 mRNA (PMID 38245882)
- the compound promotes the reaction [Acetaminophen results in increased expression of NQO1 mRNA] (PMID 26452297)
- [Vehicle Emissions analog co-treated with Coal Tar analog co-treated with the compound analog] results in increased expression of NQO1 mRNA (PMID 22935520)
- [the compound co-treated with RAF protein] results in increased expression of NR1D2 mRNA (PMID 38245882)
- [the compound co-treated with RAF protein] results in decreased expression of NR2F1 mRNA (PMID 38245882)
- Acetylcysteine inhibits the reaction [the compound results in increased expression of NTHL1 mRNA] (PMID 16137721)
- [the compound co-treated with RAF protein] results in decreased expression of NYNRIN mRNA (PMID 38245882)
- [the compound co-treated with RAF protein] results in decreased expression of OGT mRNA (PMID 38245882)
- [the compound co-treated with RAF protein] results in increased expression of ORM1 mRNA (PMID 38245882)
- [the compound co-treated with RAF protein] results in increased expression of P2RY13 mRNA (PMID 38245882)
- [the compound co-treated with RAF protein] results in increased expression of PBLD2 mRNA (PMID 38245882)
- [the compound co-treated with RAF protein] results in increased expression of PCBD1 mRNA (PMID 38245882)
- [the compound co-treated with RAF protein] results in increased expression of PER2 mRNA (PMID 38245882)
- [the compound co-treated with RAF protein] results in increased expression of PER3 mRNA (PMID 38245882)
- [the compound co-treated with RAF protein] results in increased expression of PIWIL4 mRNA (PMID 38245882)
- shikonin inhibits the reaction [[the compound results in increased abundance of Particulate Matter] which results in increased expression of PKM protein] (PMID 35787437)
- [the compound results in increased abundance of Particulate Matter] which results in increased expression of PKM protein (PMID 35787437)
- [the compound co-treated with RAF protein] results in increased expression of PROZ mRNA (PMID 38245882)
- [the compound co-treated with RAF protein] results in decreased expression of PTPN21 mRNA (PMID 38245882)
- [the compound co-treated with RAF protein] results in increased expression of PTPRN mRNA (PMID 38245882)
- [the compound co-treated with RAF protein] results in increased expression of PTPRN2 mRNA (PMID 38245882)
- [the compound co-treated with RAF protein] results in decreased expression of RAD23B mRNA (PMID 38245882)
- [the compound co-treated with RAF protein] results in decreased expression of RGL1 mRNA (PMID 38245882)
- [the compound co-treated with RAF protein] results in decreased expression of RPTN mRNA (PMID 38245882)
- [the compound co-treated with RAF protein] results in decreased expression of S100A8 mRNA (PMID 38245882)
- [the compound co-treated with RAF protein] results in decreased expression of SLC16A3 mRNA (PMID 38245882)
- [the compound co-treated with RAF protein] results in decreased expression of SOX11 mRNA (PMID 38245882)
- [the compound co-treated with RAF protein] results in decreased expression of SOX13 mRNA (PMID 38245882)
- [the compound co-treated with RAF protein] results in decreased expression of SP100 mRNA (PMID 38245882)
- [the compound co-treated with RAF protein] results in decreased expression of SPON2 mRNA (PMID 38245882)
- [the compound co-treated with RAF protein] results in decreased expression of THRSP mRNA (PMID 38245882)
- [the compound co-treated with RAF protein] results in decreased expression of TMEM109 mRNA (PMID 38245882)
- [the compound co-treated with RAF protein] results in decreased expression of TMEM138 mRNA (PMID 38245882)
- [the compound co-treated with RAF protein] results in decreased expression of TTYH3 mRNA (PMID 38245882)
- [the compound co-treated with RAF protein] results in decreased expression of VPS33A mRNA (PMID 38245882)
- [the compound co-treated with RAF protein] results in decreased expression of ZBTB16 mRNA (PMID 38245882)
- [the compound co-treated with RAF protein] results in increased expression of RAP1GAP mRNA (PMID 38245882)
- [the compound co-treated with RAF protein] results in increased expression of RASGRF1 mRNA (PMID 38245882)
- [the compound co-treated with RAF protein] results in increased expression of RHBDL2 mRNA (PMID 38245882)
- [the compound co-treated with RAF protein] results in increased expression of RIAN mRNA (PMID 38245882)
- [the compound co-treated with RAF protein] results in increased expression of S100A14 mRNA (PMID 38245882)
- [the compound co-treated with RAF protein] results in increased expression of SCD1 mRNA (PMID 38245882)
- [the compound co-treated with RAF protein] results in increased expression of SGPP2 mRNA (PMID 38245882)
- [the compound co-treated with RAF protein] results in increased expression of SHMT1 mRNA (PMID 38245882)
- [the compound co-treated with RAF protein] results in increased expression of SIGLECF mRNA (PMID 38245882)
- [the compound co-treated with RAF protein] results in increased expression of SLC15A2 mRNA (PMID 38245882)
- [the compound co-treated with RAF protein] results in increased expression of SLC26A4 mRNA (PMID 38245882)
- [the compound co-treated with RAF protein] results in increased expression of SLC39A2 mRNA (PMID 38245882)
- [the compound co-treated with RAF protein] results in increased expression of ST8SIA6 mRNA (PMID 38245882)
- [the compound co-treated with RAF protein] results in increased expression of TC2N mRNA (PMID 38245882)
- [the compound co-treated with RAF protein] results in increased expression of TFEC mRNA (PMID 38245882)
- [the compound co-treated with RAF protein] results in increased expression of TGOLN1 mRNA (PMID 38245882)
- [the compound co-treated with RAF protein] results in increased expression of TMEM213 mRNA (PMID 38245882)
- [the compound co-treated with RAF protein] results in increased expression of TMEM252 mRNA (PMID 38245882)
- [the compound co-treated with RAF protein] results in increased expression of TNFSF9 mRNA (PMID 38245882)
- [the compound co-treated with RAF protein] results in increased expression of TSPAN4 mRNA (PMID 38245882)
- [the compound co-treated with RAF protein] results in increased expression of VCPKMT mRNA (PMID 38245882)
- [the compound co-treated with RAF protein] results in increased expression of WFDC17 mRNA (PMID 38245882)
- [the compound co-treated with RAF protein] results in increased expression of WFDC21 mRNA (PMID 38245882)
- angiotensin I (1-7) inhibits the reaction [the compound results in increased expression of RELA protein] (PMID 28960804)
- SIRT1 protein inhibits the reaction [the compound results in decreased expression of SOD2 mRNA] (PMID 24633890)
- SIRT1 protein inhibits the reaction [the compound results in decreased expression of SOD2 protein] (PMID 24633890)
- SIRT1 protein inhibits the reaction [the compound results in increased abundance of 4-hydroxy-2-nonenal] (PMID 24633890)
- SIRT1 protein inhibits the reaction [the compound results in increased abundance of Malondialdehyde] (PMID 24633890)
- SRT1720 inhibits the reaction [the compound results in decreased expression of SOD2 mRNA] (PMID 24633890)
- SRT1720 inhibits the reaction [the compound results in decreased expression of SOD2 protein] (PMID 24633890)
- [the compound co-treated with 3-(pyridin-3-ylsulfonyl)-5-(trifluoromethyl)-2H-chromen-2-one] results in increased expression of SRXN1 mRNA (PMID 28790194)
- the compound results in decreased expression of and results in decreased phosphorylation of STAT1 protein (PMID 18722370)
- andrographolide inhibits the reaction [the compound results in increased phosphorylation of STAT3 protein] (PMID 31128153)
- angiotensin I (1-7) inhibits the reaction [the compound results in increased expression of TGFB1 protein] (PMID 28960804)
- tempol inhibits the reaction [the compound results in decreased expression of TGFB1 mRNA] (PMID 32726580)
- the compound results in increased expression of and results in increased secretion of TIMP1 protein (PMID 26609137)
- Curcumin inhibits the reaction [the compound results in decreased expression of TJP1 mRNA] (PMID 26191140)
- Curcumin inhibits the reaction [the compound results in decreased expression of TJP1 protein] (PMID 26191140)
- angiotensin I (1-7) inhibits the reaction [the compound results in increased expression of TNF mRNA] (PMID 28960804)
- angiotensin I (1-7) inhibits the reaction [the compound results in increased expression of TNF protein] (PMID 28960804)
- [chrysene co-treated with the compound] results in increased expression of TNF mRNA (PMID 33345606)
- [chrysene co-treated with the compound] results in increased expression of TNF protein (PMID 33345606)
- chrysene promotes the reaction [the compound results in increased expression of TNF mRNA] (PMID 33345606)
- chrysene promotes the reaction [the compound results in increased expression of TNF protein] (PMID 33345606)
- Emodin inhibits the reaction [the compound results in increased secretion of TNF protein] (PMID 26139382)
- shikonin inhibits the reaction [[the compound results in increased abundance of Particulate Matter] which results in increased expression of TNF protein] (PMID 35787437)
- tempol inhibits the reaction [the compound results in increased expression of TNF mRNA] (PMID 32726580)
- the compound promotes the reaction [[Palmitates co-treated with Lipopolysaccharides] results in increased expression of TNF protein] (PMID 29864471)
- the compound promotes the reaction [Palmitates results in increased expression of TNF mRNA] (PMID 29864471)
- the compound promotes the reaction [Palmitates results in increased expression of TNF protein] (PMID 29864471)
- [the compound results in increased abundance of Particulate Matter] which results in increased expression of TNF protein (PMID 35787437)
- the compound results in increased expression of and results in increased secretion of TNF protein (PMID 24752502)
- Acetylcysteine inhibits the reaction [the compound results in increased expression of TNFAIP3 mRNA] (PMID 16137721)
- [chrysene co-treated with the compound] results in increased expression of TRPV1 mRNA (PMID 33345606)
- [chrysene co-treated with the compound] results in increased expression of TRPV1 protein (PMID 33345606)
- chrysene promotes the reaction [the compound results in increased expression of TRPV1 mRNA] (PMID 33345606)
- chrysene promotes the reaction [the compound results in increased expression of TRPV1 protein] (PMID 33345606)
- andrographolide inhibits the reaction [[the compound results in increased abundance of Particulate Matter] which results in increased expression of TXNIP protein] (PMID 37987454)
- [the compound results in increased abundance of Particulate Matter] which results in increased expression of TXNIP protein (PMID 37987454)
- [the compound co-treated with 3-(pyridin-3-ylsulfonyl)-5-(trifluoromethyl)-2H-chromen-2-one] results in increased expression of TXNRD1 mRNA (PMID 28790194)
- [Vehicle Emissions analog co-treated with Coal Tar analog co-treated with the compound analog] results in decreased expression of UBD mRNA (PMID 23274566)
- the compound results in increased expression of and results in increased secretion of VCAM1 protein (PMID 26609137)
- the compound results in increased expression of and results in increased secretion of VEGFA protein (PMID 26609137)
- andrographolide inhibits the reaction [the compound results in increased expression of VIM protein] (PMID 31128153)
- Curcumin inhibits the reaction [the compound results in increased expression of VIM mRNA] (PMID 26191140)
- Curcumin inhibits the reaction [the compound results in increased expression of VIM protein] (PMID 26191140)

Effects on cell and tissue processes:
- Bleomycin promotes the reaction [the compound results in increased activation of protein kinase B activity], in Lung (PMID 30572104)
- the compound promotes the reaction [Bleomycin results in increased activation of protein kinase B activity], in Lung (PMID 30572104)
- the compound results in increased activation of protein kinase B activity, in Lung (PMID 30572104)
- chrysene promotes the reaction [the compound results in increased apoptotic process], in Lung (PMID 33345606)
- the compound analog results in increased apoptotic process, in Macrophages, Cell Line (PMID 26169828)
- the compound results in increased apoptotic process, in Lung (PMID 33345606)
- the compound affects C-5 methylation of cytosine, in Lung (PMID 30414959)
- andrographolide inhibits the reaction [[the compound results in increased abundance of Particulate Matter] which results in decreased cell growth], in Insulin-Secreting Cells (PMID 37987454)
- [the compound results in increased abundance of Particulate Matter] which results in decreased cell growth, in Insulin-Secreting Cells (PMID 37987454)
- 3-(pyridin-3-ylsulfonyl)-5-(trifluoromethyl)-2H-chromen-2-one inhibits the reaction [the compound results in increased cell population proliferation], in Lung, Neutrophils (PMID 28790194)
- 3-(pyridin-3-ylsulfonyl)-5-(trifluoromethyl)-2H-chromen-2-one inhibits the reaction [the compound results in increased cell population proliferation], in Lung, Leukocytes, Mononuclear (PMID 28790194)
- the compound results in decreased cell population proliferation, in Pancreatic Ducts (PMID 28454347)
- the compound results in decreased cell population proliferation, in Pancreas, Acinar Cells (PMID 28454347)
- the compound results in increased cell population proliferation, in Lung, Neutrophils (PMID 28790194)
- the compound results in increased cell population proliferation, in Lung, Leukocytes, Mononuclear (PMID 28790194)
- the compound results in increased cellular response to DNA damage stimulus, in Lung, Neutrophils (PMID 27993944)
- the compound results in increased cellular response to DNA damage stimulus, in Lung, Macrophages (PMID 27993944)
- the compound results in increased cellular response to DNA damage stimulus, in Lung (PMID 27993944)
- the compound affects cholesterol metabolic process, in Liver (PMID 33440193)
- [the compound affects cholesterol metabolic process] which results in increased abundance of Cholesterol, in Liver (PMID 33440193)
- [chrysene co-treated with the compound] results in increased collagen fibril organization, in Lung (PMID 33345606)
- chrysene promotes the reaction [the compound results in increased collagen fibril organization], in Lung (PMID 33345606)
- shikonin inhibits the reaction [[the compound results in increased abundance of Particulate Matter] which results in increased collagen fibril organization], in Lung (PMID 35787437)
- [the compound results in increased abundance of Particulate Matter] which results in increased collagen fibril organization, in Lung (PMID 35787437)
- the compound results in increased collagen fibril organization, in Lung (PMID 33345606, 34953943)
- the compound analog results in increased detection of oxidative stress, in Ovarian Follicle (PMID 23720242)
- [arsenite co-treated with the compound] results in increased DNA modification, in Plasma (PMID 22572560)
- [[arsenite co-treated with the compound] results in increased DNA modification] which results in increased abundance of 8-Hydroxy-2'-Deoxyguanosine, in Plasma (PMID 22572560)
- Buthionine Sulfoximine promotes the reaction [the compound results in increased endopeptidase activity], in Lung (PMID 26149495)
- Glutathione deficiency promotes the reaction [the compound results in increased endopeptidase activity], in Lung (PMID 26149495)
- the compound results in increased endopeptidase activity, in Lung (PMID 26149495)
- the compound results in decreased fertilization, in Spermatozoa (PMID 27589885)
- andrographolide inhibits the reaction [[[the compound results in increased abundance of Particulate Matter] which affects glucose metabolic process] which results in increased abundance of Blood Glucose], in Serum (PMID 37987454)
- [[the compound results in increased abundance of Particulate Matter] which affects glucose metabolic process] which results in increased abundance of Blood Glucose, in Serum (PMID 37987454)
- the compound analog results in decreased glutamate biosynthetic process, in Germ Cells, Cell Line (PMID 26489853)

Compound: Tobacco Smoke Pollution (MeSH D014028)
